Reaction: H2O + Butyl propanoate <-> Propanoate + Butanol (SABIO-RK)

Pseudomonas fluorescens: arylesterase (EC 3.1.1.2), estF (P22862). Source: Molecular basis of perhydrolase activity in serine hydrolases (PMID 15803517).
  - Butyl propanoate + H2O => Propanoate + Butanol
  - H2O + Butyl propanoate => Propanoate + Butanol